Organism: Arabidopsis thaliana
Source: GreenCells
Tissue: female gametophytic cells

Published markers (5):
- TT10 (Laccase/Diphenol oxidase family protein): -; https://doi.org/10.1186/s13059-020-02094-0
- BAN (NAD(P)-binding Rossmann-fold superfamily protein): -; https://doi.org/10.1186/s13059-020-02094-0
- GSTF12 (glutathione S-transferase phi 12): -; https://doi.org/10.1186/s13059-020-02094-0
- STK (K-box region and MADS-box transcription factor family protein): -; https://doi.org/10.1186/s13059-020-02094-0
- TT2 (Duplicated homeodomain-like superfamily protein): -; https://doi.org/10.1186/s13059-020-02094-0

Cell type: Seed coat cell, female gametophytic cells
